Regulator: SELENOS
Type: protein
Organism: Homo sapiens
Identifier: Q9BQE4
Protein name: Selenoprotein S

Targets:
SELENOS up-regulates the activity of DERL1 by binding. PMID 15215856
SELENOS up-regulates the activity of VCP by binding. PMID 15215856